Reactions of EC class 2.6.1 outside named pathways (BKMS-react)

1. 3-chloro-D-alanine + H2O = pyruvate + chloride + NH3
   enzyme: D-amino-acid transaminase (EC 2.6.1.21)
   note: natural substrates
   ids: KEGG R01031; MetaCyc 3-CHLORO-D-ALANINE-DEHYDROCHLORINASE-RXN; SABIO-RK 1319; BRENDA BR3449
2. L-alanine + a 2-oxo carboxylate = pyruvate + an L-amino acid
   enzyme: alanine-oxo-acid transaminase (EC 2.6.1.12)
   note: general reaction; natural substrates, generic
   ids: KEGG R01261; MetaCyc ALANINE--OXO-ACID-AMINOTRANSFERASE-RXN; BRENDA BR47384
3. L-alanine + oxomalonate = pyruvate + aminomalonate
   enzyme: serine-glyoxylate transaminase (EC 2.6.1.45); alanine-oxomalonate transaminase (EC 2.6.1.47)
   note: natural substrates
   ids: KEGG R02970; MetaCyc 2.6.1.47-RXN; BRENDA BR47393
4. L-methionine + glyoxylate = 4-(methylsulfanyl)-2-oxobutanoate + glycine
   enzyme: glutamine-pyruvate transaminase (EC 2.6.1.15); alanine transaminase (EC 2.6.1.2); 2-aminoadipate transaminase (EC 2.6.1.39); alanine-glyoxylate transaminase (EC 2.6.1.44); serine-pyruvate transaminase (EC 2.6.1.51); aromatic-amino-acid-glyoxylate transaminase (EC 2.6.1.60); glutamine-phenylpyruvate transaminase (EC 2.6.1.64); methionine-glyoxylate transaminase (EC 2.6.1.73)
   note: natural substrates
   ids: KEGG R00652; MetaCyc METHIONINE--GLYOXYLATE-TRANSAMINASE-RXN; SABIO-RK 1037; BRENDA BR47428
5. D-4-hydroxyphenylglycine + 2-oxoglutarate = 4-hydroxyphenylglyoxylate + L-glutamate
   enzyme: D-4-hydroxyphenylglycine transaminase (EC 2.6.1.72)
   note: natural substrates
   ids: KEGG R04234; MetaCyc 2.6.1.72-RXN; BRENDA BR47429
6. 6-acetamido-3-aminohexanoate + 2-oxoglutarate = 6-acetamido-3-oxohexanoate + L-glutamate
   enzyme: N6-acetyl-beta-lysine transaminase (EC 2.6.1.65)
   note: natural substrates
   ids: KEGG R04028; MetaCyc 2.6.1.65-RXN; BRENDA BR47431
7. L-kynurenine + glyoxylate = 4-(2-aminophenyl)-2,4-dioxobutanoate + glycine
   enzyme: alanine-glyoxylate transaminase (EC 2.6.1.44); kynurenine-glyoxylate transaminase (EC 2.6.1.63); kynurenine-oxoglutarate transaminase (EC 2.6.1.7)
   note: the first step of two-step reaction (see R12692, R01957+R03445); natural substrates
   ids: KEGG R01957; MetaCyc 2.6.1.63-RXN; SABIO-RK 2004; BRENDA BR47432
8. 3,5-diiodo-L-tyrosine + 2-oxoglutarate = 4-hydroxy-3,5-diiodophenylpyruvate + L-glutamate
   enzyme: diiodotyrosine transaminase (EC 2.6.1.24); thyroid-hormone transaminase (EC 2.6.1.26)
   note: natural substrates
   ids: KEGG R03207; MetaCyc DIIODOTYROSINE-AMINOTRANSFERASE-RXN; BRENDA BR47676
9. L-3,5,3'-triiodothyronine + 2-oxoglutarate = 3-[4-(4-hydroxy-3-iodophenoxy)-3,5-diiodophenyl]-2-oxopropanoate + L-glutamate
   enzyme: thyroid-hormone transaminase (EC 2.6.1.26)
   note: natural substrates
   ids: KEGG R03952; MetaCyc THYROID-HORMONE-AMINOTRANSFERASE-RXN; BRENDA BR47677
10. L-valine + (S)-3-methyl-2-oxopentanoate = 3-methyl-2-oxobutanoate + L-isoleucine
   enzyme: valine-3-methyl-2-oxovalerate transaminase (EC 2.6.1.32); branched-chain-amino-acid transaminase (EC 2.6.1.42)
   note: natural substrates
   ids: KEGG R02200; MetaCyc 2.6.1.32-RXN; SABIO-RK 2173; BRENDA BR47684,BS356527
11. glycine + oxaloacetate = glyoxylate + L-aspartate
   enzyme: glycine-oxaloacetate transaminase (EC 2.6.1.35); alanine-glyoxylate transaminase (EC 2.6.1.44); aspartate-prephenate aminotransferase (EC 2.6.1.78)
   note: natural substrates
   ids: KEGG R00373; MetaCyc 2.6.1.35-RXN; BRENDA BR47687
12. L-2,4-diaminobutanoate + pyruvate = L-aspartate 4-semialdehyde + L-alanine
   enzyme: diaminobutyrate-pyruvate transaminase (EC 2.6.1.46)
   note: natural substrates
   ids: KEGG R02293; MetaCyc 2.6.1.46-RXN; SABIO-RK 2257; BRENDA BR47694
13. L-glutamine + phenylpyruvate = 2-oxoglutaramate + L-phenylalanine
   enzyme: asparagine-oxo-acid transaminase (EC 2.6.1.14); glutamine-pyruvate transaminase (EC 2.6.1.15); serine-pyruvate transaminase (EC 2.6.1.51); phenylalanine(histidine) transaminase (EC 2.6.1.58); glutamine-phenylpyruvate transaminase (EC 2.6.1.64)
   note: natural substrates
   ids: KEGG R01375; MetaCyc 2.6.1.64-RXN; SABIO-RK 1577; BRENDA BR47702
14. L-2-aminohexanoate + 2-oxoglutarate = 2-oxohexanoate + L-glutamate
   enzyme: 2-aminoadipate transaminase (EC 2.6.1.39); branched-chain-amino-acid transaminase (EC 2.6.1.42); 5-aminovalerate transaminase (EC 2.6.1.48); 2-aminohexanoate transaminase (EC 2.6.1.67); kynurenine-oxoglutarate transaminase (EC 2.6.1.7); (R)-amine:2-oxo acid transaminase (EC 2.6.1.B21)
   note: natural substrates
   ids: KEGG R03053; MetaCyc 2-AMINOHEXANOATE-AMINOTRANSFERASE-RXN; BRENDA BR47704
15. L-aspartate + phenylpyruvate = oxaloacetate + L-phenylalanine
   enzyme: tryptophan transaminase (EC 2.6.1.27); aromatic-amino-acid transaminase (EC 2.6.1.57); aspartate-phenylpyruvate transaminase (EC 2.6.1.70); aspartate-prephenate aminotransferase (EC 2.6.1.78)
   note: natural substrates
   ids: KEGG R00695; MetaCyc 2.6.1.70-RXN; SABIO-RK 1075; BRENDA BR47706
16. S-(4-bromophenyl)-L-cysteine + 2-oxoglutarate = S-(4-bromophenyl)mercaptopyruvate + L-glutamate
   enzyme: cysteine-conjugate transaminase (EC 2.6.1.75)
   note: natural substrates
   ids: KEGG R04338; MetaCyc CYSTEINE-CONJUGATE-TRANSAMINASE-RXN; BRENDA BR47709
17. 4-aminobutanoate + glyoxylate = succinate semialdehyde + glycine
   enzyme: 4-aminobutyrate-2-oxoglutarate transaminase (EC 2.6.1.19); 4-aminobutyrate-pyruvate transaminase (EC 2.6.1.96)
   note: natural substrates
   ids: MetaCyc RXN-13328; BRENDA BR50305
18. (2S,3S)-3-methylphenylalanine + 2-oxoglutarate = (3S)-2-oxo-3-phenylbutanoate + L-glutamate
   enzyme: beta-methylphenylalanine transaminase (EC 2.6.1.107); aromatic-amino-acid transaminase (EC 2.6.1.57)
   note: natural substrates
   ids: MetaCyc RXN-14469; BRENDA BR50966
19. 3-aminobutanoyl-CoA + 2-oxoglutarate = acetoacetyl-CoA + L-glutamate
   enzyme: 3-aminobutanoyl-CoA transaminase (EC 2.6.1.111)
   note: natural substrates
   ids: MetaCyc RXN-18379; BRENDA BR51974
20. (S)-ureidoglycine + glyoxylate = N-carbamoyl-2-oxoglycine + glycine
   enzyme: (S)-ureidoglycine-glyoxylate transaminase (EC 2.6.1.112)
   note: natural substrates
   ids: MetaCyc RXN-11141; BRENDA BR51975
21. L-glutamate + FMN + O2 + H2O + 3 acceptor = 2-oxoglutarate + 8-amino-8-demethylriboflavin 5'-phosphate + CO2 + 3 reduced acceptor
   enzyme: 8-demethyl-8-aminoriboflavin-5'-phosphate synthase (EC 2.6.1.114)
   note: natural substrates, generic
   ids: MetaCyc RXN-18512; BRENDA BR52323
22. (8S)-8-amino-7-oxononanoate + [protein]-L-lysine + CO2 = (7R,8S)-8-amino-7-(carboxyamino)nonanoate + [protein]-(S)-2-amino-6-oxohexanoate
   enzyme: 8-amino-7-oxononanoate carboxylating dehydrogenase (EC 2.6.1.121)
   note: natural substrates, protein
   ids: MetaCyc RXN-21306; BRENDA BR53366
23. chorismate + NH3 = (2S)-2-amino-4-deoxychorismate + H2O
   enzyme: 4-amino-4-deoxychorismate synthase (2-amino-4-deoxychorismate-forming) (EC 2.6.1.123); aminodeoxychorismate synthase (EC 2.6.1.85)
   note: natural substrates
   ids: MetaCyc RXN-22711; SABIO-RK 15417; BRENDA BR53392
24. (2S)-2-amino-4-deoxychorismate + NH3 = 4-amino-4-deoxychorismate + NH3
   enzyme: 4-amino-4-deoxychorismate synthase (2-amino-4-deoxychorismate-forming) (EC 2.6.1.123)
   note: natural substrates
   ids: MetaCyc RXN-22439; BRENDA BR53393
25. chorismate + NH3 = 4-amino-4-deoxychorismate + H2O
   enzyme: aminodeoxychorismate synthase (EC 2.6.1.85)
   note: PabB   a part of two-step reaction (see R01716, R00256+R05552); natural substrates
   ids: KEGG R05552; MetaCyc RXN-22713; SABIO-RK 5157; BRENDA BR53426
26. L-kynurenine + 2-oxoglutarate = kynurenic acid + L-glutamate + H2O
   enzyme: 2-aminoadipate transaminase (EC 2.6.1.39); kynurenine-oxoglutarate transaminase (EC 2.6.1.7)
   note: natural substrates
   ids: MetaCyc RXN-21858; SABIO-RK 14606; BRENDA BS353505
27. L-kynurenine + glyoxylate = kynurenic acid + glycine + H2O
   enzyme: kynurenine-glyoxylate transaminase (EC 2.6.1.63); kynurenine-oxoglutarate transaminase (EC 2.6.1.7)
   note: natural substrates
   ids: MetaCyc RXN-21998; BRENDA BS353516
28. 3-hydroxy-L-kynurenine + 2-oxoglutarate = xanthurenate + L-glutamate + H2O
   enzyme: kynurenine-oxoglutarate transaminase (EC 2.6.1.7)
   note: natural substrates
   ids: MetaCyc RXN-21859; BRENDA BS353522
29. L-methionine + indole pyruvate = 4-methylsulfanyl-2-oxobutanoate + L-tryptophan
   enzyme:  (EC 2.6.1); tryptophan transaminase (EC 2.6.1.27); aromatic-amino-acid transaminase (EC 2.6.1.57); methionine transaminase (EC 2.6.1.88); L-tryptophan-pyruvate aminotransferase (EC 2.6.1.99)
   note: natural substrates
   ids: MetaCyc RXN-14685; SABIO-RK 16198; BRENDA BS353562
30. L-asparagine + glyoxylate = 2-oxosuccinamate + glycine
   enzyme:  (EC 2.6.1); asparagine-oxo-acid transaminase (EC 2.6.1.14); glutamine-pyruvate transaminase (EC 2.6.1.15); serine-glyoxylate transaminase (EC 2.6.1.45); aromatic-amino-acid-glyoxylate transaminase (EC 2.6.1.60)
   note: natural substrates
   ids: MetaCyc ASPAROXO-RXN; BRENDA BS353609
31. serine + 2-oxoglutarate = 3-hydroxy-2-oxopropanoate + glutamate
   enzyme: aspartate transaminase (EC 2.6.1.1); alanine transaminase (EC 2.6.1.2); branched-chain-amino-acid transaminase (EC 2.6.1.42); serine-glyoxylate transaminase (EC 2.6.1.45); tyrosine transaminase (EC 2.6.1.5); serine-pyruvate transaminase (EC 2.6.1.51)
   note: natural substrates
   ids: MetaCyc RXN-974; BRENDA BS353630
32. D-alanine + pyridoxal 5'-phosphate = pyridoxamine 5'-phosphate + pyruvate
   enzyme: pyridoxamine-pyruvate transaminase (EC 2.6.1.30); pyridoxamine-phosphate transaminase (EC 2.6.1.54)
   note: natural substrates
   ids: KEGG R01147; MetaCyc RXN0-5240; SABIO-RK 1388; BRENDA BS370552
33. 3-Hydroxy-L-kynurenine + Glyoxylate <=> Xanthurenic acid + Glycine + H2O
   enzyme: alanine-glyoxylate transaminase (EC 2.6.1.44); kynurenine-glyoxylate transaminase (EC 2.6.1.63)
   note: natural substrates
   ids: MetaCyc RXN-21999; BRENDA BS387372
34. octanal + L-alanine = octyl-1-amine + pyruvate
   enzyme: 5-hydroxydodecatetraenal 1-aminotransferase (EC 2.6.1.115)
   note: natural substrates
   ids: MetaCyc RXN-18664; BRENDA BS447952
35. an aromatic amino acid + 2-oxoglutarate = an aromatic oxo acid + L-glutamate
   enzyme: aromatic-amino-acid transaminase (EC 2.6.1.57)
   note: natural substrates, generic
   ids: KEGG R03120; BRENDA BR47390
36. an aromatic amino acid + glyoxylate = an aromatic oxo acid + glycine
   enzyme: aromatic-amino-acid-glyoxylate transaminase (EC 2.6.1.60)
   note: R=aromatic ring; natural substrates, generic
   ids: KEGG R03121; BRENDA BR47434
37. L-ornithine + a 2-oxo carboxylate = L-glutamate 5-semialdehyde + an L-amino acid
   enzyme: ornithine aminotransferase (EC 2.6.1.13)
   note: natural substrates
   ids: KEGG R01343; BRENDA BR47442
38. beta-chloro-L-Ala + H2O = pyruvate + Cl- + NH4+
   enzyme: histidinol-phosphate transaminase (EC 2.6.1.9)
   note: unclear reaction; natural substrates
   ids: KEGG R01032; SABIO-RK 1320; BRENDA BS1311
39. pyruvate + L-2-aminobutanoate = L-alanine + 2-oxobutanoate
   enzyme: alanine-oxo-acid transaminase (EC 2.6.1.12); (R)-3-amino-2-methylpropionate-pyruvate transaminase (EC 2.6.1.40); branched-chain-amino-acid transaminase (EC 2.6.1.42); alanine-glyoxylate transaminase (EC 2.6.1.44)
   note: natural substrates
   ids: BRENDA BS353455
40. L-Ornithine + 2-Oxoglutarate <=> Delta1-Pyrroline-5-carboxylate + L-Glutamate + H2O
   enzyme: ornithine aminotransferase (EC 2.6.1.13)
   note: two-step reaction (R00667+R03314); natural substrates
   ids: KEGG R00668; SABIO-RK 1048; BRENDA BS354101
41. 4-hydroxy-L-glutamate + 2-oxoglutarate = 4-hydroxy-2-oxoglutarate + L-glutamate
   enzyme: 4-hydroxyglutamate transaminase (EC 2.6.1.23)
   note: natural substrates
   ids: KEGG R03266; BRENDA BS356377
42. 8-dehydro-3-deoxy-D-manno-octulosonic acid + L-glutamate = 8-amino-3,8-dideoxy-D-manno-octulosonic acid + 2-oxoglutarate
   enzyme: 8-amino-3,8-dideoxy-alpha-D-manno-octulosonate transaminase (EC 2.6.1.109)
   note: natural substrates
   ids: BRENDA BS432640
43. 3-Hydroxy-L-kynurenine + Glyoxylate <=> 4-(2-Amino-3-hydroxyphenyl)-2,4-dioxobutanoate + Glycine
   enzyme: kynurenine-glyoxylate transaminase (EC 2.6.1.63); kynurenine-oxoglutarate transaminase (EC 2.6.1.7)
   note: natural substrates
   ids: MetaCyc RXN-22000; SABIO-RK 13951
44. L-alanine + pyridoxal 5'-phosphate = pyruvate + pyridoxamine 5'-phosphate
   enzyme: pyridoxamine-pyruvate transaminase (EC 2.6.1.30); pyridoxamine-phosphate transaminase (EC 2.6.1.54)
   note: natural substrates
   ids: SABIO-RK 10879; BRENDA BS190204
45. D-aspartate + 2-oxoglutarate = 2-oxosuccinate + D-glutamate
   enzyme: D-amino-acid transaminase (EC 2.6.1.21)
   note: natural substrates
   ids: SABIO-RK 15555; BRENDA BS353640
46. putrescine + 2-oxoglutarate = 1-pyrroline + L-glutamate + H2O
   enzyme: putrescine-2-oxoglutarate transaminase (EC 2.6.1.82)
   note: natural substrates
   ids: SABIO-RK 12833; BRENDA BS457248
47. L-Aspartate + 2-Oxo acid <=> alpha-Amino acid + Oxaloacetate
   enzyme:  (EC 2.6.1)
   note: general reaction; natural substrates
   ids: KEGG R00493
48. D-Amino acid + Pyruvate <=> 2-Oxo acid + D-Alanine
   enzyme: D-amino-acid transaminase (EC 2.6.1.21)
   note: natural substrates
   ids: KEGG R01344
49. D-Ornithine + 2-Oxo acid <=> 5-Amino-2-oxopentanoic acid + D-Amino acid
   enzyme: D-amino-acid transaminase (EC 2.6.1.21)
   note: natural substrates
   ids: KEGG R02459
50. dTDP-4-acetamido-4,6-dideoxy-D-glucose + 2-Oxoglutarate + CoA <=> dTDP-4-oxo-6-deoxy-D-glucose + L-Glutamate + Acetyl-CoA
   enzyme: dTDP-4-amino-4,6-dideoxy-D-glucose transaminase (EC 2.6.1.33)
   note: multi-step reaction (R02773 and an unknown N-acetyltransferase); natural substrates, multi-step reaction
   ids: KEGG R02772
51. D-Arginine + 2-Oxo acid <=> 5-Guanidino-2-oxopentanoate + D-Amino acid
   enzyme: D-amino-acid transaminase (EC 2.6.1.21)
   note: natural substrates
   ids: KEGG R02924
52. Amino acid + 2-Oxo acid <=> Amino acid + 2-Oxo acid
   enzyme:  (EC 2.6.1)
   note: a part of chain-elongation cycle (see R08792)   general reaction (see R08618, R08622, R08626, R08630, R08638 and R08643); natural substrates
   ids: KEGG R08679
53. Aliphatic oxo acid + Amino acid <=> Homoamino acid + 2-Oxo acid
   enzyme:  (EC 2.6.1)
   note: a part of chain-elongation cycle (see R08792)   general reaction (see R08622, R08626, R08630, R08638, R08643 and R08647); natural substrates
   ids: KEGG R08683
54. LysW-gamma-L-alpha-aminoadipate 6-semialdehyde + L-Glutamate <=> LysW-gamma-L-lysine + 2-Oxoglutarate
   enzyme: [amino group carrier protein]-gamma-(L-lysyl)-L-glutamate aminotransferase (EC 2.6.1.118)
   note: natural substrates
   ids: 
55. L-Phenylalanine + 2-Oxo acid <=> Phenylpyruvate + L-Amino acid
   enzyme:  (EC 2.6.1)
   note: natural substrates
   ids: 
56. 2-Oxo-4-phenylbutyric acid + L-Amino acid <=> L-Homophenylalanine + 2-Oxo acid
   enzyme:  (EC 2.6.1)
   note: natural substrates
   ids: 
57. Kanamycin A + 2-Oxoglutarate <=> 6'-Oxokanamycin X + L-Glutamate
   enzyme: 2'-deamino-2'-hydroxyneamine transaminase (EC 2.6.1.94)
   note: natural substrates
   ids: 
58. Kanamycin B + 2-Oxoglutarate <=> 6'-Oxokanamycin C + L-Glutamate
   enzyme: 2'-deamino-2'-hydroxyneamine transaminase (EC 2.6.1.94)
   note: natural substrates
   ids: 
59. 3''-Oxogentamicin A2 + L-Glutamate <=> 3''-Amino-3''-deoxygentamicin A2 + 2-Oxoglutarate
   enzyme:  (EC 2.6.1)
   note: natural substrates
   ids: 
60. 6'-Oxogentamicin X2 + L-Glutamate <=> Antibiotic JI-20A + 2-Oxoglutarate
   enzyme:  (EC 2.6.1)
   note: natural substrates
   ids: 
61. 6'-Oxo-G418 + L-Glutamate <=> Antibiotic JI-20Ba + 2-Oxoglutarate
   enzyme:  (EC 2.6.1)
   note: natural substrates
   ids: 
62. 6'-Oxo-G418 + L-Glutamate <=> Antibiotic JI-20B + 2-Oxoglutarate
   enzyme:  (EC 2.6.1)
   note: natural substrates
   ids: 
63. dTDP-4-amino-2,4-dideoxy-beta-L-xylose + 2-Oxoglutarate <=> dTDP-4-oxo-2-deoxy-beta-L-xylose + L-Glutamate
   enzyme:  (EC 2.6.1)
   note: natural substrates
   ids: 
64. (S)-3-Acetyloctanal + Amino acid <=> 2-Methyl-3-n-amyl-dihydropyrrole + 2-Oxo acid
   enzyme:  (EC 2.6.1)
   note: natural substrates
   ids: 
65. UDP-2-acetamido-4-dehydro-2,6-dideoxyglucose + L-Glutamate <=> UDP-AATGal + 2-Oxoglutarate
   enzyme:  (EC 2.6.1)
   note: natural substrates
   ids: 
66. 8-Amino-7-oxononanoate + Protein lysine + CO2 <=> 8-Amino-7-(carboxyamino)nonanoate + [Protein]-(S)-2-amino-6-oxohexanoate
   enzyme: 8-amino-7-oxononanoate carboxylating dehydrogenase (EC 2.6.1.121)
   note: natural substrates
   ids: 
67. (R)-3-amino-2-methylpropanoate + pyruvate = (S)-methylmalonate-semialdehyde + L-alanine
   enzyme: (R)-3-amino-2-methylpropionate-pyruvate transaminase (EC 2.6.1.40)
   note: natural substrates
   ids: MetaCyc 2.6.1.40-RXN
68. aromatic amino acid + 2-oxoglutarate = aromatic 2-oxo-acid + L-glutamate
   enzyme: aromatic-amino-acid transaminase (EC 2.6.1.57)
   note: natural substrates, generic
   ids: MetaCyc 2.6.1.57-RXN
69. glyoxylate + aromatic amino acid = glycine + aromatic 2-oxo-acid
   enzyme: aromatic-amino-acid-glyoxylate transaminase (EC 2.6.1.60)
   note: natural substrates, generic
   ids: MetaCyc 2.6.1.60-RXN
70. L-ornithine + 2-oxo carboxylate = proteinogenic amino acid + L-glutamate-5-semialdehyde
   enzyme: ornithine aminotransferase (EC 2.6.1.13)
   note: natural substrates, generic, protein
   ids: MetaCyc ORNITHINE--OXO-ACID-AMINOTRANSFERASE-RXN
71. 2-oxoglutarate + aminated amino group donor = L-glutamate + deaminated amino group donor
   enzyme:  (EC 2.6.1)
   note: This reaction describes a generic trans-amination reaction, where an amino group is transferred from |FRAME: GLT| to |FRAME: 2-KETOGLUTARATE|.; natural substrates, generic
   ids: MetaCyc RXN-12912
72. isobutanal + L-alanine = 2-methylpropan-1-amine + pyruvate
   enzyme:  (EC 2.6.1)
   note: natural substrates
   ids: MetaCyc RXN-13670
73. 2-oxoglutarate + (2S)-2,4-diaminopentanedioate = L-glutamate + 4-amino-2-oxo-pentanedioate
   enzyme: 2,5-diaminovalerate transaminase (EC 2.6.1.8)
   note: natural substrates
   ids: MetaCyc RXN-17554
74. UDP-4-amino-D-fucose + 2-oxoglutarate = UDP-4-dehydro-6-deoxy-alpha-D-glucose + L-glutamate
   enzyme: UDP-4-amino-4,6-dideoxy-N-acetyl-beta-L-altrosamine transaminase (EC 2.6.1.92)
   note: natural substrates
   ids: MetaCyc RXN-18319
75. deaminated amino group donor + glutathione = aminated amino group donor + N-(4-oxoglutaryl)-L-cysteinylglycine
   enzyme:  (EC 2.6.1)
   note: natural substrates, generic
   ids: MetaCyc RXN-18695
76. 2-hydroxy-4-aminobutanoate + 2-oxoglutarate = 2-hydroxy-4-oxobutanoate + L-glutamate
   enzyme:  (EC 2.6.1)
   note: natural substrates
   ids: MetaCyc RXN-19374
77. 2-oxoglutarate + D-lysine = L-glutamate + (R)-2-amino-6-oxohexanoate
   enzyme:  (EC 2.6.1)
   note: natural substrates
   ids: MetaCyc RXN-21283
78. spermidine + 2-oxoglutarate = N-(3-aminopropyl)-4-aminobutanal + L-glutamate
   enzyme: putrescine-2-oxoglutarate transaminase (EC 2.6.1.82)
   note: natural substrates
   ids: MetaCyc RXN-22064
79. aminated amino group donor + 2-oxobutanoate = (S)-2-aminobutanoate + deaminated amino group donor
   enzyme:  (EC 2.6.1)
   note: natural substrates, generic
   ids: MetaCyc RXN0-5200
80. H2O + 5-acetamidovalerate + 2-oxoglutarate = L-glutamate + glutarate semialdehyde + acetate
   enzyme:  (EC 2.6.1)
   note: natural substrates
   ids: MetaCyc VALGLU-RXN
81. 7-cyano-7-carbaguanine in tRNA + NH3 = 7-carboximidamide-guanine in tRNA
   enzyme: archeosine synthase (ammonia) (EC 2.6.1.B18)
   note: natural substrates, generic
   ids: BRENDA BR52343
82. DL-alanine + oxomalonate = pyruvate + aminomalonic acid
   enzyme: alanine-oxomalonate transaminase (EC 2.6.1.47)
   note: natural substrates
   ids: BRENDA BS353602
83. L-alanine + pyruvate = pyruvate + L-alanine
   enzyme: branched-chain-amino-acid transaminase (EC 2.6.1.42); alanine-glyoxylate transaminase (EC 2.6.1.44)
   note: natural substrates
   ids: BRENDA BS356591
84. D-tyrosine + 2-oxoglutarate = 3-(4-hydroxyphenyl)-2-oxopropanoate + D-glutamate
   enzyme: D-amino-acid transaminase (EC 2.6.1.21)
   note: natural substrates
   ids: BRENDA BS457147
85. D-leucine + 2-oxoglutarate = 4-methyl-2-oxopentanoate + D-glutamate
   enzyme: D-amino-acid transaminase (EC 2.6.1.21)
   note: natural substrates
   ids: BRENDA BS353652
86. D-threonine + 2-oxoglutarate = 2-oxobutanoate + D-glutamate
   enzyme: D-amino-acid transaminase (EC 2.6.1.21)
   note: natural substrates
   ids: BRENDA BS457146
87. dTDP-3-amino-3,6-dideoxy-D-galactose + 2-oxoglutarate = dTDP-3-dehydro-6-deoxy-galactose + D-glutamate
   enzyme: dTDP-3-amino-3,6-dideoxy-D-glucose transaminase (EC 2.6.1.B19)
   note: natural substrates
   ids: BRENDA BR52649
88. dTDP-3-dehydro-6-deoxy-D-galactose + D-glutamate = dTDP-3-amino-3,6-dideoxy-D-galactose + 2-oxoglutarate
   enzyme: dTDP-3-amino-3,6-dideoxy-D-glucose transaminase (EC 2.6.1.B19)
   note: natural substrates
   ids: BRENDA BS457156
89. dTDP-3-amino-3,6-dideoxy-D-glucose + 2-oxoglutarate = dTDP-3-dehydro-6-deoxy-D-glucose + D-glutamate
   enzyme: dTDP-3-amino-3,6-dideoxy-D-glucose transaminase (EC 2.6.1.B19)
   note: natural substrates
   ids: BRENDA BR52648
90. D-serine + 2-oxoglutarate = 3-hydroxy-2-oxopropanoate + D-glutamate
   enzyme: D-amino-acid transaminase (EC 2.6.1.21)
   note: natural substrates
   ids: BRENDA BS353649
91. D-methionine + 2-oxoglutarate = 4-methylsulfanyl-2-oxobutanoate + D-glutamate
   enzyme: D-amino-acid transaminase (EC 2.6.1.21)
   note: natural substrates
   ids: BRENDA BS353647
92. TDP-4-dehydro-2,3,6-trideoxy-D-glucose + 2-oxoglutarate = TDP-4-amino-2,3,4,6-tetradeoxy-D-glucose + L-glutamate
   enzyme: dTDP-4-dehydro-2,3,6-trideoxy-D-glucose 4-aminotransferase (EC 2.6.1.110)
   note: natural substrates
   ids: BRENDA BS434818
93. N-succinyl-2-amino-6-oxoheptanedioate + L-glutamate = N-succinyl-L-2,6-diaminoheptanedioate + 2-oxoglutarate
   enzyme: succinyldiaminopimelate transaminase (EC 2.6.1.17)
   note: natural substrates
   ids: BRENDA BS353928
94. (3S)-3-aminobutanoyl-CoA + 2-oxoglutarate = acetoacetyl-CoA + L-glutamate
   enzyme: 3-aminobutanoyl-CoA transaminase (EC 2.6.1.111)
   note: natural substrates
   ids: BRENDA BS438015
95. 4-hydroxy-L-glutamate + oxo acid = 4-hydroxy-2-oxoglutarate + L-glutamate
   enzyme: 4-hydroxyglutamate transaminase (EC 2.6.1.23)
   note: natural substrates, generic
   ids: BRENDA BS370502
96. (S)-3-amino-2-methylpropanoate + 2-oxoglutarate = 2-methyl-3-oxopropanoate + L-glutamate
   enzyme: (S)-3-amino-2-methylpropionate transaminase (EC 2.6.1.22)
   note: natural substrates
   ids: BRENDA BR47416
97. 2-aminobutanoate + 2-oxoglutarate = succinate semialdehyde + L-glutamate
   enzyme: 2-aminobutyrate-2-oxoglutarate transaminase (EC 2.6.1.B23)
   note: natural substrates
   ids: BRENDA BR53209
98. UDP-2-acetamido-4-keto-2,6-dideoxyhexose + L-glutamate = UDP-2-acetamido-4-amino-2,4,6-trideoxyhexose + 2-oxoglutarate
   enzyme: UDP-N-acetylbacillosamine transaminase (EC 2.6.1.34)
   note: natural substrates, generic
   ids: BRENDA BS356474
99. L-2-aminoisobutanoate + 2-oxoglutarate = 2-oxoisobutanoate + L-glutamate
   enzyme: beta-alanine—2-oxoglutarate transaminase (EC 2.6.1.120)
   note: natural substrates
   ids: BRENDA BS460201
100. an [amino-group carrier protein]-C-terminal-[gamma-(L-ornithyl)-L-glutamate] + 2-oxoglutarate = an [amino-group carrier protein]-C-terminal-[gamma-(L-glutamate 5-semialdehyde-2-yl)-L-glutamate] + L-glutamate
   enzyme: [amino-group carrier protein]-gamma-(L-ornithyl)-L-glutamate aminotransferase (EC 2.6.1.124)
   note: natural substrates
   ids: BRENDA BR53472
101. S-adenosyl-L-methionine + 8-amino-7-oxononanoate = S-adenosyl-4-methylthio-2-oxobutanoate + (7S,8R)-diaminononanoate
   enzyme: adenosylmethionine-8-amino-7-oxononanoate transaminase (EC 2.6.1.62)
   note: natural substrates
   ids: BRENDA BS378733
102. 7-cyano-7-carbaguanosine15 in tRNA + NH4+ = archaeosine15 in tRNA
   enzyme: archeosine synthase (ammonia) (EC 2.6.1.B18)
   note: natural substrates, generic
   ids: BRENDA BS457086
103. (R)-alpha-methylbenzylamine + 2-oxo acid = acetophenone + L-amino acid
   enzyme: (R)-amine:2-oxo acid transaminase (EC 2.6.1.B21)
   note: natural substrates, generic
   ids: BRENDA BR53206
104. 7-N-[(5S)-5-amino-5-carboxypentyl]formamidino-7-deazaguanosine15 in tRNA + S-adenosyl-L-methionine = 5'-deoxyadenosine + archaeosine15 in tRNA + 2 H+ + L-1-piperideine-6-carboxylate + L-methionine
   enzyme: 7-cyano-7-deazaguanine-containing tRNA lyase (EC 2.6.1.B20)
   note: natural substrates, generic
   ids: BRENDA BR53205
105. L-glutamine + alpha-keto acid = alpha-ketoglutarate + amino acid
   enzyme: glutamine-pyruvate transaminase (EC 2.6.1.15)
   note: natural substrates, generic
   ids: BRENDA BS356329
106. L-glutamine + 7-cyano-7-carbaguanine15 in tRNA + H2O = L-glutamate + archaeine15 in tRNA
   enzyme: archaeosine synthase (EC 2.6.1.97)
   note: natural substrates, generic, nucleotide
   ids: BRENDA BR50306
107. (3S)-3-aminobutanoyl-CoA + pyruvate = acetoacetyl-CoA + L-alanine
   enzyme: 3-aminobutanoyl-CoA transaminase (EC 2.6.1.111)
   note: natural substrates
   ids: BRENDA BS438016
108. 1,8-diaminooctane + pyruvate = 1-aminooctane + alanine
   enzyme: putrescine-pyruvate transaminase (EC 2.6.1.113)
   note: natural substrates
   ids: BRENDA BS438045
109. (2S,3S,5R,10S,12R,14R,15S,16S)-2-amino-12,16-dimethylicosane-3,5,10,14,15-pentol + pyruvate = (3S,5R,10S,12R,14R,15S,16S)-3,5,10,14,15-pentahydroxy-12,16-dimethylicosan-2-one + L-alanine
   enzyme: aminopentol:pyruvate aminotransferase FumI (EC 2.6.1.B3)
   note: natural substrates
   ids: BRENDA BR49471
110. cadaverine + pyruvate = 1-aminopentane + alanine
   enzyme: putrescine-pyruvate transaminase (EC 2.6.1.113)
   note: natural substrates
   ids: BRENDA BS438276
111. 1,7-diaminoheptane + pyruvate = 1-aminoheptane + alanine
   enzyme: putrescine-pyruvate transaminase (EC 2.6.1.113)
   note: natural substrates
   ids: BRENDA BS438044
112. L-beta-amino-n-butyric acid + pyruvate = 3-oxo-n-butyric acid + alanine
   enzyme: beta-alanine-pyruvate transaminase (EC 2.6.1.18)
   note: natural substrates
   ids: BRENDA BS375156
113. 1,6-diaminohexane + pyruvate = 1-aminohexane + alanine
   enzyme: putrescine-pyruvate transaminase (EC 2.6.1.113)
   note: natural substrates
   ids: BRENDA BS438043
114. 1,2-diaminoethane + pyruvate = aminoethane + alanine
   enzyme: putrescine-pyruvate transaminase (EC 2.6.1.113)
   note: natural substrates
   ids: BRENDA BS438039
115. pyruvate + (S)-1-phenylethylamine = L-alanine + acetophenone
   enzyme: 6-aminohexanoate aminotransferase (EC 2.6.1.116); beta-alanine-pyruvate transaminase (EC 2.6.1.18); taurine-pyruvate aminotransferase (EC 2.6.1.77); amine transaminase (EC 2.6.1.B16)
   note: natural substrates
   ids: BRENDA BR52008
116. selenomethionine + phenylpyruvate = 2-oxo-gamma-methylselenobutyrate + L-phenylalanine
   enzyme: glutamine-pyruvate transaminase (EC 2.6.1.15)
   note: natural substrates
   ids: BRENDA BS457262